RHEA:38055: phytol kinase

Enzyme classification: EC 2.7.1.182, phytol kinase
Equation: phytol + CTP = phytyl phosphate + CDP + H(+)
Left side:
- phytol: CHEBI:17327; formula C20H40O, charge 0; SMILES C/C(=C\CO)CCC[C@H](C)CCC[C@H](C)CCCC(C)C
- CTP [CTP(4−)]: CHEBI:37563; formula C9H12N3O14P3, charge -4; SMILES Nc1ccn([C@@H]2O[C@H](COP(=O)([O-])OP(=O)([O-])OP(=O)([O-])[O-])[C@@H](O)[C@H]2O)c(=O)n1
Right side:
- phytyl phosphate [phytyl phosphate(2−)]: CHEBI:75483; formula C20H39O4P, charge -2; SMILES C/C(=C\COP(=O)([O-])[O-])CCC[C@H](C)CCC[C@H](C)CCCC(C)C
- CDP [CDP(3−)]: CHEBI:58069; formula C9H12N3O11P2, charge -3; SMILES Nc1ccn([C@@H]2O[C@H](COP(=O)([O-])OP(=O)([O-])[O-])[C@@H](O)[C@H]2O)c(=O)n1
- H(+) [hydron]: CHEBI:15378; formula H, charge 1; SMILES [H+]
Reaction SMILES (left to right): C/C(=C\CO)CCC[C@H](C)CCC[C@H](C)CCCC(C)C.NC1=NC(=O)N([C@@H]2O[C@H](COP(=O)([O-])OP(=O)([O-])OP(=O)([O-])[O-])[C@@H](O)[C@H]2O)C=C1>>C/C(=C\COP(=O)([O-])[O-])CCC[C@H](C)CCC[C@H](C)CCCC(C)C.NC1=NC(=O)N([C@@H]2O[C@H](COP(=O)([O-])OP(=O)([O-])[O-])[C@@H](O)[C@H]2O)C=C1.[H+]
Status: approved, chemically balanced.
Gene Ontology function: GO:0010276 phytol kinase activity
Cross-references: MetaCyc RXN-7683; KEGG R10659

Enzymes curated in Swiss-Prot (9 proteins, 6 organisms):
- Arabidopsis thaliana (Mouse-ear cress): VTE5, Phytol kinase 1, chloroplastic (Q9LZ76; experimental; PMID:16361393)
- Synechocystis sp. (strain ATCC 27184 / PCC 6803 / Kazusa): vte5, Phytol kinase (P74653; experimental; PMID:16361393)
- Glycine max (Soybean) (Glycine hispida): Probable phytol kinase 3, chloroplastic (Q2N2K0); Probable phytol kinase 1, chloroplastic (Q2N2K1); Probable phytol kinase 2, chloroplastic (Q2N2K2)
- Oryza sativa subsp. japonica (Rice): Os01g0832000, Probable phytol kinase 2, chloroplastic (Q5N9J9); Os04g0670700, Probable phytol kinase 1, chloroplastic (Q7XR51)
- Triticum aestivum (Wheat): Probable phytol kinase, chloroplastic (Q2N2K3)
- Zea mays (Maize): Probable phytol kinase, chloroplastic (Q2N2K4)

Literature: PMID:16361393, PMID:16306049
